MNXR196843: reaction in the MetaNetX namespace

Reaction: (9Z)-octadecenoate + H(+) + glycerol = 1-(9Z-octadecenoyl)-glycerol + H2O
Mass and charge balanced.

The same reaction in each source database:
- Rhea 38487: 1-(9Z-octadecenoyl)-glycerol + H2O = glycerol + (9Z)-octadecenoate + H(+)
